Cemip (MGI:MGI:2443629)
Organism: Mus musculus
Type: Gene Ontology causal activity model

Other statements:
- Cemip (located in cytoplasm (part of spiral ligament; part of circulating fibrocyte)) [PMID 18448257]